MNXR171756: reaction in the MetaNetX namespace

Reaction: H(+) (MNXM1) + NADPH (MNXM738702) + 6-sulfo-D-glucono-1,5-lactone (MNXM747936) = NADP(+) (MNXM5) + D-glucose 6-sulfate (MNXM737009)
Mass and charge balanced.

The same reaction in each source database:
- Rhea 62080: D-glucose 6-sulfate + NADP(+) = 6-sulfo-D-glucono-1,5-lactone + NADPH + H(+)
